Pathway: LPS lipid A biosynthesis
Organism: Methylorubrum extorquens (strain PA1) (Methylobacterium extorquens)

Class: Bacterial outer membrane biogenesis

Member: UDP-3-O-acylglucosamine N-acyltransferase, gene lpxD (Mext_2080), UniProt A9W4H0, EC 2.3.1.191
  a UDP-3-O-[(3R)-3-hydroxyacyl]-alpha-D-glucosamine + a (3R)-hydroxyacyl-[ACP] = a UDP-2-N,3-O-bis[(3R)-3-hydroxyacyl]-alpha-D-glucosamine + holo-[ACP] + H(+) [RHEA:53836]
  Function: Catalyzes the N-acylation of UDP-3-O-acylglucosamine using 3-hydroxyacyl-ACP as the acyl donor. Is involved in the biosynthesis of lipid A, a phosphorylated glycolipid that anchors the lipopolysaccharide to the outer membrane of the cell.
  Evidence for the pathway: by sequence model
